Organism: Arabidopsis thaliana
Source: AraCyc PMN 17

Reactions in order:
1. chorismate <=> prephenate (EC 5.4.99.5)
   enzyme: chorismate mutase, encoded by AT5G10870; evidence: PMID 8953244, 10564818. Note: Three genes encoding chorismate mutase exist in Arabidopsis. AtCM1 and CM-3 are the plastidic isoforms, and AtCM2 the cytosolic isoform. The three genes are expressed in different tissues. In addition, AtCM1 is elicitor- and pathogen induced. Enzymatic activities of the three isoforms were demonstrated by complementing an E.coli and a yeast chorismate mutase-deficient strain. The enzymatic activities of AtCM1 and CM-3 are inhibited by phenylalanine and tyrosine, whereas the enzymatic activity of AtCM2 is not affected. Whilst the role of AtCM1 and CM-3 in tyrosine and phenylalanine biosynthesis is sound, the physiological role of AtCM2 is not clear.
   enzyme: chorismate mutase, encoded by AT3G29200; activated by L-tryptophan (allosteric); inhibited by L-phenylalanine (allosteric), L-tyrosine (allosteric); evidence: PMID 8953244, 10564818. Note: Three genes encoding chorismate mutase exist in Arabidopsis. AtCM1 and CM-3 are the plastidic isoforms, and AtCM2 the cytosolic isoform. The three genes are expressed in different tissues. In addition, AtCM1 is elicitor- and pathogen induced. Enzymatic activities of the three isoforms were demonstrated by complementing an E.coli and a yeast chorismate mutase-deficient strain. The enzymatic activities of AtCM1 and CM-3 are inhibited by phenylalanine and tyrosine, whereas the enzymatic activity of AtCM2 is not affected. Whilst the role of AtCM1 and CM-3 in tyrosine and phenylalanine biosynthesis is sound, the physiological role of AtCM2 is not clear.
   enzyme: chorismate mutase, encoded by AT1G69370; activated by L-tryptophan (allosteric); inhibited by L-phenylalanine (allosteric), L-tyrosine (allosteric); evidence: PMID 10564818, 8953244. Note: Three genes encoding chorismate mutase exist in Arabidopsis. AtCM1 and CM-3 are the plastidic isoforms, and AtCM2 the cytosolic isoform. The three genes are expressed in different tissues. In addition, AtCM1 is elicitor- and pathogen induced. Enzymatic activities of the three isoforms were demonstrated by complementing an E.coli and a yeast chorismate mutase-deficient strain. The enzymatic activities of AtCM1 and CM-3 are inhibited by phenylalanine and tyrosine, whereas the enzymatic activity of AtCM2 is not affected. Whilst the role of AtCM1 and CM-3 in tyrosine and phenylalanine biosynthesis is sound, the physiological role of AtCM2 is not clea
2. prephenate + L-aspartate <=> L-arogenate + oxaloacetate (EC 2.6.1.78)
   enzyme: Bifunctional aspartate aminotransferase and glutamate/aspartate-prephenate aminotransferase, encoded by AT2G22250; located in plastid
3. prephenate + L-glutamate <=> L-arogenate + 2-oxoglutarate (EC 2.6.1.79)
   enzyme: prephenate aminotransferase, encoded by AT2G22250; located in plastid
   follows step 1
4. H+ + L-arogenate => CO2 + H2O + L-phenylalanine (EC 4.2.1.91)
   enzyme: arogenate dehydratase, encoded by AT3G07630, AT3G44720, AT1G11790; evidence: PMID 16415218, 17726025. Note: There are six genes in the Arabidopsis genome previously predicted as prephenate dehydratase based on sequence similarity. Warpeha et al.[PMID 16415218] demonstrated that PD1, encoded by one of the six genes, has prephenate dehydratase activity in vitro. However arogenate was not tested as an alternative substrate in that study. Thus it was not clear whether or not prephenate is the preferred substrate. Subsequently, Cho et al.[PMID 17726025] expressed all six genes in E. coli and analyzed enzyme activities of the recombinant proteins. It was shown that three of them (AT2G27820, AT3G44720, At5G22630) lack any detectable activity towards prephenate, and the other three had significantly higher activity with arogenate than prephenate. The catalytic efficiency (Kcat/Km) for arogenate was 98-, 28- and 32-fold higher than that of prephenate when tested with AT1G08250, AT1G11790 and At3G07630, respectively. Consequently all six genes were re-annotated as arogenate dehydratase.
   enzyme: arogenate dehydratase, encoded by AT1G08250; located in chloroplast; evidence: PMID 16415218, 17726025. Note: There are six genes in the Arabidopsis genome previously predicted as prephenate dehydratase based on sequence similarity. Warpeha et al.[PMID 16415218] demonstrated that PD1, encoded by one of the six genes, has prephenate dehydratase activity in vitro. However arogenate was not tested as an alternative substrate in that study. Thus it was not clear whether or not prephenate is the preferred substrate. Subsequently, Cho et al.[PMID 17726025] expressed all six genes in E. coli and analyzed enzyme activities of the recombinant proteins. It was shown that three of them (AT2G27820, AT3G44720, At5G22630) lack any detectable activity towards prephenate, and the other three had significantly higher activity with arogenate than prephenate. The catalytic efficiency (Kcat/Km) for arogenate was 98-, 28- and 32-fold higher than that of prephenate when tested with AT1G08250, AT1G11790 and At3G07630, respectively. Consequently all six genes were re-annotated as arogenate dehydratase.
   enzyme: arogenate dehydratase, encoded by AT2G27820, AT5G22630; evidence: PMID 16415218, 17726025. Note: There are six genes in the Arabidopsis genome previously predicted as prephenate dehydratase based on sequence similarity. Warpeha et al. demonstrated that PD1, encoded by one of the six genes, has prephenate dehydratase activity[PMID 16415218] in vitro. However arogenate was not tested as an alternative substrate in that study. Thus it was not clear whether or not prephenate is the preferred substrate. Subsequently, Cho et al.[PMID 17726025] expressed all six genes in E. coli and analyzed enzyme activities of the recombinant proteins. It was shown that three of them (AT2G27820, AT3G44720, At5G22630) lack any detectable activity towards prephenate, and the other three had significantly higher activity with arogenate than prephenate. The catalytic efficiency (Kcat/Km) for arogenate was 98-, 28- and 32-fold higher than that of prephenate when tested with AT1G08250, AT1G11790 and At3G07630, respectively. Consequently all six genes were re-annotated as arogenate dehydratase.
   follows step 2
5. L-arogenate + NADP+ => L-tyrosine + CO2 + NADPH (EC 1.3.1.78)
   enzyme: arogenate dehydrogenase, encoded by AT5G34930; inhibited by L-tyrosine (competitive), NADPH (competitive); evidence: PMID 12354106. Note: There are two arogenate dehydrogenases in Arabidopsis, TyrAAT1 and TyrAAT2. TyrAAT1 has unusual structure in that there are two highly similar domains in a single polypeptide chain. Both domains possess arogenate dehydrogenase activity. As a result, TyrAAT1 has a catalytic efficiency (Kcat/Km) four times higher than that of TyrAAT2. TyrAAT2 also has weak prephenate dehydrogenase activity, whereas TyrAAT1 does not. Both enzymes are strictly NADP-dependent. Both are strongly feedback inhibited by tyrosine. TyrAAT1 is a monomer, whereas TyrAAT2 is a oligomer with a molecular mass greater than 600 kDa.
   follows step 2, 3

Genes (12): CM2, CM1, CM3, AAT, ADT2, ADT6, ADT4, PD1, ADT1, ADT5, AT5G34930, AT1G15710

The pathway described above is: superpathway of L-phenylalanine and L-tyrosine biosynthesis

Identifier: PWY-3481
Pathway class: Proteinogenic Amino Acid Biosynthesis
Sub-pathways: L-phenylalanine biosynthesis II; L-tyrosine biosynthesis II
